Ligand: Q3U4C5
Organism: Mus musculus

Receptors in cell-cell communication lists:
1. Entpd1 (Ectonucleoside triphosphate diphosphohydrolase 1): listed by OmniPath ligrecextra